Type: synthetic organic

Targets:
1. 5-HT2A receptor [HTR2A] (antagonist; pKi 7.6; human; PMID 15322733)
2. 5-HT2B receptor [HTR2B] (antagonist; pKi 5.5; human; PMID 15322733)
3. 5-HT2C receptor [HTR2C] (antagonist; pKi 6.6; human; PMID 15322733)

Ligand: glemanserin